Candidate Homo sapiens genes, from OCR of the figure and alias matching: IRF3, TBK1, TRAF3, TRAF2, TRAF6, BAX

Caption: Dual functions of IRF3 in antiviral defense. Virus infection is recognized by the cytoplasmic sensor RIG-I, which binds to viral double-stranded RNA and triggers two signaling branches via mitochondrial adaptor IPS1. In the transcriptional pathway, IRF3 is translocated to the nucleus to induce antiviral genes, such as the interferon-beta (IFN-β) and interferon stimulated genes (ISGs). In contrast, in the RIPA branch, IRF3 is activated by LUBAC-mediated linear ubiquitination, which triggers its interaction with BAX to cause mitochondrial activation and apoptotic cell death. Both pathways contribute to the overall antiviral responses of the host
Paper: RIG-I-like receptor-induced IRF3 mediated pathway of apoptosis (RIPA): a new antiviral pathway. Saurabh Chattopadhyay, et al. Protein Cell. 2017 Mar;8(3):165-168. PMC5326620, F1
Pathway figure: Dual functions of IRF3 in antiviral defense
